MNXR187940: reaction in the MetaNetX namespace

Reaction: dTDP-beta-L-rhamnose (MNXM1106112) + CPD-18679 (MNXM744342) = dTDP (MNXM152) + H(+) (MNXM1) + CPD-18681 (MNXM744299)
Mass and charge balanced.
Compounds:
- dTDP-beta-L-rhamnose (MNXM1106112; chebi:57510), C16H24N2O15P2, charge -2, SMILES CC1=CN([C@H]2C[C@H](O)[C@@H](COP(=O)([O-])OP(=O)([O-])O[C@H]3O[C@@H](C)[C@H](O)[C@@H](O)[C@H]3O)O2)C(=O)NC1=O
- CPD-18679 (MNXM744342; seedM:cpd37048), C86H155O10*6, charge 0, SMILES [*]CCCCCCCCCCCCC[C@@H]([*])C[C@@H](C)C[C@@H](C)C[C@@H](C)C(=O)O[C@H](CCCCCCCCCCCCC[*]C1=CC=C(O[C@@H]2O[C@@H](C)[C@H](O)[C@@H](O)[C@H]2OC)C=C1)C[C@@H](CCCC[C@H](C)[C@@H](C[*])OC)OC(=O)[C@H](C)C[C@H](C)C[C@H](C)C[C@H]([*])CCCCCCCCCCCCC[*]
- dTDP (MNXM152; chebi:58369), C10H13N2O11P2, charge -3, SMILES CC1=CN([C@H]2C[C@H](O)[C@@H](COP(=O)([O-])OP(=O)([O-])[O-])O2)C(=O)NC1=O
- H(+) (MNXM1; mnx:PROTON), H, charge 1, SMILES [H+]
- CPD-18681 (MNXM744299; seedM:cpd36814), C92H165O14*6, charge 0, SMILES [*]CCCCCCCCCCCCC[C@@H]([*])C[C@@H](C)C[C@@H](C)C[C@@H](C)C(=O)O[C@H](CCCCCCCCCCCCC[*]C1=CC=C(O[C@@H]2O[C@@H](C)[C@H](O)[C@@H](O[C@@H]3O[C@@H](C)[C@H](O)[C@@H](O)[C@H]3O)[C@H]2OC)C=C1)C[C@@H](CCCC[C@H](C)[C@@H](C[*])OC)OC(=O)[C@H](C)C[C@H](C)C[C@H](C)C[C@H]([*])CCCCCCCCCCCCC[*]

The same reaction in each source database:
- ModelSEED rxn48338: dTDP-rhamnose + CPD-18679 = dTDP + CPD-18681
